Reaction class: C1c-C1y:C1b+*-*+O2x:C1c+O1a-C1y+O1a; O1a-O2x:*-C1y:C1c-C1y
KEGG reaction class RC03560 (atom-type changes at the reaction centre, the different atoms and the matched atoms)

Substrate-product pairs
* N-Acetyl-D-mannosamine / Aceneuramate

Reactions
* Aceneuramate <=> N-Acetyl-D-mannosamine + Pyruvate (R12768)
